Pathway figure: Signaling cascade of NC1-peptide that regulates spermatogenesis
Paper: NC1-peptide derived from collagen α3 (IV) chain is a blood-tissue barrier regulator: lesson from the testis. Shi-Wen Liu, et al. Asian J Androl. 2021 Mar-Apr;23(2):123-128. PMC7991810, F2
Text mining of the figure suggests these Homo sapiens genes: MTOR, RPS6, AKT1, AKT2, CDC42, EPS8

Caption: Signaling cascade of NC1-peptide that regulates spermatogenesis. The signaling cascade involves mammalian target of rapamycin complex 1 (mTORC1), phosphorylated (activated)-ribosomal protein S6 (p-rpS6), phosphorylated (activated)-transforming retrovirus Akt1/2 protein (p-Akt1/2), activated cell division control protein 42 (activated Cdc42), end-binding protein 1 (EB1; a microtubule plus [+] end tracking protein [+TIP]), and epidermal growth factor receptor pathway substrate 8 (Eps8, an actin barbed end capping and bundling protein). NC1: noncollagenous domain 1.
